Nbn: innate immunity interactions
Curated in InnateDB. Organism: Mus musculus.

Complex of 5 interactors (physical association). chromatin immunoprecipitation assay, fibroblast, embryonic fibroblast cell line, PMID 22246237